L-dopa and L-dopachrome biosynthesis

Organism: Arabidopsis thaliana
Source: AraCyc PMN 17

Identifier: PWY-6481
Pathway class: Other Biosynthesis
Linked pathways: L-dopachrome -> eumelanin biosynthesis
References: PMID 10820445, 8366027, 3474493, 1444398, 19103773

Summary:
Supporting evidence for this pathway in Arabidopsis thaliana col: Enzyme(s) that catalyzes one or more of the key reactions in this pathway were predicted in Arabidopsis thaliana col. Summary from MetaCyc: Tyrosinases, widely scattered among animals, plants and fungi, are involved in many biologically essential functions such as pigmentation, sclerotization, primary immune response and host defence. The tyrosinases use molecular oxygen to catalyze two different enzymatic reactions - the ortho-hydroxylation of monophenols to ortho-diphenols (monophenolase, cresolase acticity) and the oxidation of ortho-diphenols to ortho-quinones (diphenolase, catecholase activity). They belong to the family of class 3 copper proteins, which contain two copper atoms at the active site, each stabilized by three L-histidine residues [PMID 10820445]. The mammalian tyrosinase is a melanocyte-specific enzyme critical for the synthesis of melanin, which takes place in a post-Golgi compartment termed the melanosome. It converts L-tyrosine to L-dopa and L-dopa to dopaquinone. Once formed, dopaquinone can spontaneously rearrange to form the cyclic leucodopachrome, and the later can spontaneously react with a second molecule of dopaquinone, forming L-dopa and L-dopachrome. L-dopachrome is the building block for melanin. This molecule is subject to both enzymatic and non-enzymatic oxidation and polymerization steps that lead to formation of the many different types of melanins that are found in living organisms. Melanin production is also present in bacteria. For example, many Rhizobium species produce melanin pigments when grown on complete media [PMID 8366027]. In Sinorhizobium meliloti the mepA gene, which encodes the tyrosinase, is present on the large (140 MDa) plasmid pRmeGR4b. Several roles for melanin in bacteria have been proposed, including detoxifying phenolc compounds in Rhizobium leguminosarum [PMID 3474493], prevention of cellular dehydration through sequestration of compatible solutes in Vibrio cholerae [PMID 1444398], and induction of virulence factors by the generation of hydrogen peroxide, also in Vibrio cholerae [PMID 19103773].

Reaction steps:
1. L-tyrosine + dioxygen => dopaquinone + H2O (EC 1.14.18.1; MONOPHENOL-MONOOXYGENASE-RXN)
   enzyme: tyrosinase, encoded by AT3G21405
2. dopaquinone => H+ + leucodopachrome (RXN-8483; spontaneous)
3. leucodopachrome + dopaquinone => L-dopachrome + L-dopa (RXN-11369; spontaneous)

Genes (1): AT3G21405
